A KEGG ortholog group

Functional classification:
KEGG Orthology (KO) > Brite Hierarchies > Protein families: signaling and cellular processes > Secretion system
KEGG Orthology (KO) > Brite Hierarchies > Protein families: signaling and cellular processes > Bacterial motility proteins
Secretion system > Type II secretion system > Pilin secretion/fimbrial assembly protein
Bacterial motility proteins > Pilus system > Pilus assembly proteins

Name of this ortholog: type IV pilus assembly protein PilZ
KEGG ortholog K02676
Symbol: pilZ

Genes in model organisms:
Pseudomonas aeruginosa PAO1: pilZ

Cross-references:
COG: COG3215
